Caption: This schematic illustrates key ecological processes shaping the poultry resistome across animal, environmental, and human domains. Demonstrated pathways include the introduction of antibiotics and pre-existing ARGs into the poultry gut via feed, water, and antimicrobial use, as well as the role of environmental compartments as reservoirs for ARGs persistence. Associative pathways, supported primarily by correlative field and surveillance studies, describe the links between environmental matrices (e.g., litter, water, and dust) and recontamination of feed and water, contributing to ongoing resistome circulation. The spillback loop, depicting bidirectional exchange of ARGs among poultry, environment, and humans, is presented as a hypothetical or inference-based pathway that integrates observed associations rather than direct causal evidence. Overall, the figure provides an evidence-informed conceptual overview of interconnected health pathways potentially contributing to ARGs amplification and dissemination within a One Health framework
Paper: The gut resistome in poultry production: microbial ecology, antibiotic use, and sustainable control approaches. Zonghui Jian, et al. Front Microbiol. 2026 Feb 24;17(NA). PMC12971721, F1
Pathway figure: This schematic illustrates key ecological processes shaping the poultry resistome across animal, environmental, and human domains
